Curated chemical-gene interactions, Comparative Toxicogenomics Database (part 1 of 2)
Organism: Rattus norvegicus

The compound results in increased expression of protein:
- Ace, Agtr1a, Ctnnb1, Ednra, Nos2 (PMID 30466619)
- Fn1, Postn, Thy1, Tnn, Vim (PMID 24947524)
- Ccl2, Vcam1, Vegfa (PMID 25051504)
- Col1a1, Col3a1, Traf6 (PMID 39127353)
- Mmp9, Nqo1, Sqstm1 (PMID 29908794)
- Agt, Nppb (PMID 16936438)
- Col4a1, Csrp2 (PMID 36414118)
- Cybb, Nox4 (PMID 24835767)
- Il1b, Tnf (PMID 31407471)
- Il6, Tgfb1 (PMID 25275723)
- Acta2 (PMID 31325423)
- Cdh2 (PMID 31734320)
- Edn1 (PMID 16225752)
- Gpt (PMID 37350538)
- Rela (PMID 31589899)
- Slc6a4 (PMID 17575010)
- Tlr4 (PMID 31504964)

The compound results in increased expression of mRNA:
- Fbxo32, Psma1, Psma3, Psmc2, Psmc6, Ube2b, Ube2g1 (PMID 18801959)
- Ace, Il1b, Il6, Tnf (PMID 20581171)
- Casp3, Mmp2, Timp1 (PMID 22022327)
- Edn1, Nos2, Nos3 (PMID 16225752)
- Myh7, Nppa, Nppb (PMID 16936438)
- Birc5, Htr2a (PMID 25460361)
- Cybb, Nox4 (PMID 24835767)
- Ccl2 (PMID 25051504)
- Cyp3a23-3a1 (PMID 32682830)
- Ednra (PMID 20967148)
- Hmox1 (PMID 29908794)
- Nox1 (PMID 24947524)

The compound results in decreased expression of protein:
- Cxcl10, Il10, Il1a, Il6, Tnf (PMID 25051504)
- Casp3, Ctnnb1, Prkg1 (PMID 21619414)
- Cav1, Cav2, Cavin1 (PMID 24835767)
- Gsr, Txn2, Txnrd2 (PMID 29908794)
- Ace2, Nos3 (PMID 30466619)
- Alb, Sirt3 (PMID 37350538)
- Mfn2, Opa1 (PMID 39127353)
- Bmpr2 (PMID 20522807)
- Cdh5 (PMID 31734320)
- Tubb3 (PMID 21781985)

The compound results in decreased expression of mRNA:
- Gclc, Gclm, Gsr, Nfe2l2, Nqo1, Txn2, Txnrd1, Txnrd2 (PMID 29908794)
- Cav1, Cav2, Cavin1, Plvap (PMID 24835767)
- Kcna5, Kcnb1, Nos3 (PMID 25460361)
- Bmpr2, Smad1 (PMID 21619414)
- Fbxo32 (PMID 22146233)
- Id1 (PMID 20522807)
- Myh6 (PMID 16936438)
- Sirt3 (PMID 37350538)

The compound results in increased phosphorylation of protein:
- Akt1, Gsk3b, Mapk1, Mapk3 (PMID 30466619)
- Dnm1l (PMID 39127353)
- Rps6 (PMID 25460361)
- Stat3 (PMID 25275723)

The compound affects the expression of mRNA:
- Bdnf, Hdgf, Tnf (PMID 36336098)
- Il1b (PMID 25051504)

The compound results in increased activity of protein:
- Cat, Gsr (PMID 31407471)
- Gpt (PMID 24418708)
- Mpo (PMID 31504964)

The compound affects the expression of protein:
- Ccl5, Lep (PMID 25051504)
- Gfap (PMID 21781985)
- Hspd1 (PMID 31589899)

The compound results in decreased phosphorylation of protein:
- Akt1, Foxo3 (PMID 18801959)
- Smad1 (PMID 21619414)

The compound results in increased secretion of protein:
- Hmgb1, Hspd1 (PMID 31504964)

The compound results in decreased activity of protein:
- Nos3 (PMID 16225752)

The compound affects the localization of protein:
- Rela (PMID 39127353)

The compound results in increased localization of protein:
- Rela (PMID 31504964)

Interactions in context:
- angiotensin I (1-7) inhibits the reaction [the compound results in increased expression of ACE mRNA] (PMID 20581171)
- magnolol inhibits the reaction [the compound results in increased expression of ACE protein] (PMID 30466619)
- magnolol inhibits the reaction [the compound results in decreased expression of ACE2 protein] (PMID 30466619)
- [the compound co-treated with angiotensin I (1-7)] results in increased expression of ACE2 mRNA (PMID 20581171)
- 18alpha-glycyrrhetinic acid inhibits the reaction [the compound results in increased expression of ACTA2 protein] (PMID 31325423)
- magnolol inhibits the reaction [the compound results in increased expression of AGT protein] (PMID 30466619)
- magnolol inhibits the reaction [the compound results in increased expression of AGTR1A protein] (PMID 30466619)
- magnolol inhibits the reaction [the compound results in increased phosphorylation of AKT1 protein] (PMID 30466619)
- the compound affects the expression of and affects the phosphorylation of AKT1 protein (PMID 25460361)
- Quercetin affects the reaction [the compound affects the expression of and affects the phosphorylation of AKT1 protein] (PMID 25460361)
- Quercetin inhibits the reaction [the compound results in increased phosphorylation of AKT1 protein] (PMID 25460361)
- Melatonin inhibits the reaction [the compound results in decreased expression of ALB protein] (PMID 37350538)
- Quercetin inhibits the reaction [the compound results in increased expression of BIRC5 mRNA] (PMID 25460361)
- Fluoxetine inhibits the reaction [the compound results in decreased expression of BMPR2 mRNA] (PMID 21619414)
- Fluoxetine inhibits the reaction [the compound results in decreased expression of CASP3 protein] (PMID 21619414)
- Simvastatin inhibits the reaction [the compound results in increased expression of CASP3 mRNA] (PMID 22022327)
- Curcumin analog inhibits the reaction [the compound results in increased activity of CAT protein] (PMID 31407471)
- NCP-2454 inhibits the reaction [the compound results in decreased expression of CAV1 protein] (PMID 25275723)
- liquiritigenin inhibits the reaction [the compound results in increased expression of CCL2 mRNA] (PMID 31589899)
- liquiritin inhibits the reaction [the compound results in increased expression of CCL2 mRNA] (PMID 31589899)
- alpha-cyano-(3,4-dihydroxy)-N-benzylcinnamide inhibits the reaction [[the compound co-treated with TGFB1] results in increased expression of COL1A1 protein] (PMID 27870162)
- [the compound co-treated with LGALS3 protein] promotes the reaction [[the compound co-treated with TGFB1] results in increased expression of COL1A1 protein] (PMID 27870162)
- [the compound co-treated with LGALS3 protein] results in increased expression of COL1A1 protein (PMID 27870162)
- [the compound co-treated with TGFB1] results in increased expression of COL1A1 protein (PMID 27870162)
- Sevoflurane inhibits the reaction [the compound results in increased expression of COL1A1 protein] (PMID 39127353)
- TRAF6 protein inhibits the reaction [Sevoflurane inhibits the reaction [the compound results in increased expression of COL1A1 protein]] (PMID 39127353)
- Sevoflurane inhibits the reaction [the compound results in increased expression of COL3A1 protein] (PMID 39127353)
- TRAF6 protein inhibits the reaction [Sevoflurane inhibits the reaction [the compound results in increased expression of COL3A1 protein]] (PMID 39127353)
- Fluoxetine inhibits the reaction [the compound results in decreased expression of CTNNB1 protein] (PMID 21619414)
- magnolol inhibits the reaction [the compound results in increased expression of CTNNB1 protein] (PMID 30466619)
- Sevoflurane inhibits the reaction [the compound results in increased phosphorylation of DNM1L protein] (PMID 39127353)
- TRAF6 protein inhibits the reaction [Sevoflurane inhibits the reaction [the compound results in increased phosphorylation of DNM1L protein]] (PMID 39127353)
- 4-chlorobenzyltetrahydroberberine inhibits the reaction [the compound results in increased expression of EDN1 mRNA] (PMID 16225752)
- 4-chlorobenzyltetrahydroberberine inhibits the reaction [the compound results in increased expression of EDN1 protein] (PMID 16225752)
- Bosentan inhibits the reaction [the compound results in increased expression of EDN1 mRNA] (PMID 20967148)
- magnolol inhibits the reaction [the compound results in increased expression of EDN1 protein] (PMID 30466619)
- Simvastatin inhibits the reaction [the compound results in increased expression of EDN1 mRNA] (PMID 22022327)
- magnolol inhibits the reaction [the compound results in increased expression of EDNRA protein] (PMID 30466619)
- Simvastatin inhibits the reaction [the compound results in increased expression of EDNRA mRNA] (PMID 22022327)
- Resveratrol inhibits the reaction [the compound results in decreased expression of FBXO32 mRNA] (PMID 22146233)
- alpha-cyano-(3,4-dihydroxy)-N-benzylcinnamide inhibits the reaction [[the compound co-treated with TGFB1] results in increased expression of FN1 protein] (PMID 27870162)
- [the compound co-treated with TGFB1] results in increased expression of FN1 protein (PMID 27870162)
- liquiritigenin inhibits the reaction [the compound results in decreased expression of GCLC mRNA] (PMID 29908794)
- liquiritin inhibits the reaction [the compound results in decreased expression of GCLC mRNA] (PMID 29908794)
- liquiritigenin inhibits the reaction [the compound results in decreased expression of GCLM mRNA] (PMID 29908794)
- liquiritin inhibits the reaction [the compound results in decreased expression of GCLM mRNA] (PMID 29908794)
- liquiritigenin inhibits the reaction [the compound results in increased activity of GPT protein] (PMID 31589899)
- liquiritin inhibits the reaction [the compound results in increased activity of GPT protein] (PMID 31589899)
- Melatonin inhibits the reaction [the compound results in increased expression of GPT protein] (PMID 37350538)
- magnolol inhibits the reaction [the compound results in increased phosphorylation of GSK3B protein] (PMID 30466619)
- Curcumin analog inhibits the reaction [the compound results in increased activity of GSR protein] (PMID 31407471)
- liquiritigenin inhibits the reaction [the compound results in decreased expression of GSR mRNA] (PMID 29908794)
- liquiritigenin inhibits the reaction [the compound results in decreased expression of GSR protein] (PMID 29908794)
- liquiritin inhibits the reaction [the compound results in decreased expression of GSR mRNA] (PMID 29908794)
- liquiritin inhibits the reaction [the compound results in decreased expression of GSR protein] (PMID 29908794)
- liquiritigenin inhibits the reaction [the compound results in increased expression of HMOX1 mRNA] (PMID 29908794)
- liquiritin inhibits the reaction [the compound results in increased expression of HMOX1 mRNA] (PMID 29908794)
- liquiritigenin inhibits the reaction [the compound affects the expression of HSPD1 protein] (PMID 31589899)
- liquiritin inhibits the reaction [the compound affects the expression of HSPD1 protein] (PMID 31589899)
- Quercetin inhibits the reaction [the compound results in increased expression of HTR2A mRNA] (PMID 25460361)
- treprostinil inhibits the reaction [the compound results in decreased expression of ID1 mRNA] (PMID 20522807)
- angiotensin I (1-7) inhibits the reaction [the compound results in increased expression of IL1B mRNA] (PMID 20581171)
- Curcumin analog inhibits the reaction [the compound results in increased expression of IL1B protein] (PMID 31407471)
- angiotensin I (1-7) inhibits the reaction [the compound results in increased expression of IL6 mRNA] (PMID 20581171)
- liquiritigenin inhibits the reaction [the compound results in increased expression of IL6 mRNA] (PMID 31589899)
- liquiritin inhibits the reaction [the compound results in increased expression of IL6 mRNA] (PMID 31589899)
- NCP-2454 inhibits the reaction [the compound results in increased expression of IL6 protein] (PMID 25275723)
- alpha-cyano-(3,4-dihydroxy)-N-benzylcinnamide inhibits the reaction [[the compound co-treated with TGFB1] results in increased expression of LGALS3 protein] (PMID 27870162)
- [the compound co-treated with LGALS3 protein] inhibits the reaction [[the compound co-treated with TGFB1] results in decreased expression of MMP9 protein] (PMID 27870162)
- [the compound co-treated with LGALS3 protein] results in decreased expression of MMP9 protein (PMID 27870162)
- [the compound co-treated with TGFB1] results in increased expression of LGALS3 protein (PMID 27870162)
- magnolol inhibits the reaction [the compound results in increased phosphorylation of MAPK1 protein] (PMID 30466619)
- magnolol inhibits the reaction [the compound results in increased phosphorylation of MAPK3 protein] (PMID 30466619)
- Sevoflurane inhibits the reaction [the compound results in decreased expression of MFN2 protein] (PMID 39127353)
- TRAF6 protein inhibits the reaction [Sevoflurane inhibits the reaction [the compound results in decreased expression of MFN2 protein]] (PMID 39127353)
- Simvastatin inhibits the reaction [the compound results in increased expression of MMP2 mRNA] (PMID 22022327)
- liquiritigenin inhibits the reaction [the compound results in increased expression of MMP9 protein] (PMID 29908794, 31589899)
- liquiritin inhibits the reaction [the compound results in increased expression of MMP9 protein] (PMID 29908794, 31589899)
- Melatonin inhibits the reaction [the compound results in increased expression of MMP9 protein] (PMID 37350538)
- [the compound co-treated with TGFB1] results in decreased expression of MMP9 protein (PMID 27870162)
- SIRT3 protein affects the reaction [Melatonin inhibits the reaction [the compound results in increased expression of MMP9 protein]] (PMID 37350538)
- liquiritigenin inhibits the reaction [the compound results in increased activity of MPO protein] (PMID 31589899)
- liquiritin inhibits the reaction [the compound results in increased activity of MPO protein] (PMID 31589899)
- liquiritigenin inhibits the reaction [the compound results in decreased expression of NFE2L2 mRNA] (PMID 29908794)
- liquiritin inhibits the reaction [the compound results in decreased expression of NFE2L2 mRNA] (PMID 29908794)
- 4-chlorobenzyltetrahydroberberine inhibits the reaction [the compound results in increased expression of NOS2 mRNA] (PMID 16225752)
- liquiritigenin inhibits the reaction [the compound results in increased expression of NOS2 mRNA] (PMID 31589899)
- liquiritin inhibits the reaction [the compound results in increased expression of NOS2 mRNA] (PMID 31589899)
- magnolol inhibits the reaction [the compound results in increased expression of NOS2 protein] (PMID 30466619)
- Quercetin inhibits the reaction [the compound results in increased expression of NOS2 mRNA] (PMID 25460361)
- Simvastatin inhibits the reaction [the compound results in increased expression of NOS2 mRNA] (PMID 22022327)
- 4-chlorobenzyltetrahydroberberine inhibits the reaction [the compound results in decreased activity of NOS3 protein] (PMID 16225752)
- 4-chlorobenzyltetrahydroberberine inhibits the reaction [the compound results in increased expression of NOS3 mRNA] (PMID 16225752)
- magnolol inhibits the reaction [the compound results in decreased expression of NOS3 protein] (PMID 30466619)
- Quercetin inhibits the reaction [the compound results in decreased expression of NOS3 mRNA] (PMID 25460361)
- Simvastatin inhibits the reaction [the compound results in increased expression of NOS3 mRNA] (PMID 22022327)
- Propylthiouracil inhibits the reaction [the compound results in increased expression of NPPB protein] (PMID 36942326)
- liquiritigenin inhibits the reaction [the compound results in decreased expression of NQO1 mRNA] (PMID 29908794)
- liquiritin inhibits the reaction [the compound results in decreased expression of NQO1 mRNA] (PMID 29908794)
- Sevoflurane inhibits the reaction [the compound results in decreased expression of OPA1 protein] (PMID 39127353)
- TRAF6 protein inhibits the reaction [Sevoflurane inhibits the reaction [the compound results in decreased expression of OPA1 protein]] (PMID 39127353)
- Fluoxetine inhibits the reaction [the compound results in decreased expression of PRKG1 protein] (PMID 21619414)
- Pentoxifylline inhibits the reaction [the compound results in increased expression of PSMA1 mRNA] (PMID 18801959)
- Pentoxifylline inhibits the reaction [the compound results in increased expression of PSMA3 mRNA] (PMID 18801959)
- Pentoxifylline inhibits the reaction [the compound results in increased expression of PSMC6 mRNA] (PMID 18801959)
- liquiritigenin inhibits the reaction [the compound results in increased expression of RELA protein] (PMID 31589899)
- liquiritin inhibits the reaction [the compound results in increased expression of RELA protein] (PMID 31589899)
- Sevoflurane inhibits the reaction [the compound affects the localization of RELA protein] (PMID 39127353)
- TRAF6 protein inhibits the reaction [Sevoflurane inhibits the reaction [the compound affects the localization of RELA protein]] (PMID 39127353)
- Quercetin inhibits the reaction [the compound results in increased phosphorylation of RPS6 protein] (PMID 25460361)
- Melatonin inhibits the reaction [the compound results in decreased expression of SIRT3 mRNA] (PMID 37350538)
- Melatonin inhibits the reaction [the compound results in decreased expression of SIRT3 protein] (PMID 37350538)
- Atorvastatin inhibits the reaction [the compound results in increased expression of SLC6A4 protein] (PMID 17575010)
- Fluoxetine inhibits the reaction [the compound results in decreased expression of SMAD1 mRNA] (PMID 21619414)
- Fluoxetine inhibits the reaction [the compound results in decreased phosphorylation of SMAD1 protein] (PMID 21619414)
- liquiritigenin inhibits the reaction [the compound results in increased expression of SQSTM1 protein] (PMID 29908794)
- liquiritin inhibits the reaction [the compound results in increased expression of SQSTM1 protein] (PMID 29908794)
- [the compound co-treated with TGFB1] results in increased phosphorylation of STAT3 protein (PMID 27870162)
- NCP-2454 inhibits the reaction [the compound results in increased phosphorylation of STAT3 protein] (PMID 25275723)
- NCP-2454 inhibits the reaction [the compound results in increased expression of TGFB1 protein] (PMID 25275723)
- Sevoflurane inhibits the reaction [the compound results in increased expression of TGFB1 protein] (PMID 39127353)
- TRAF6 protein inhibits the reaction [Sevoflurane inhibits the reaction [the compound results in increased expression of TGFB1 protein]] (PMID 39127353)
- Simvastatin inhibits the reaction [the compound results in increased expression of TIMP1 mRNA] (PMID 22022327)
- liquiritigenin inhibits the reaction [the compound results in increased expression of TLR4 protein] (PMID 31589899)
- liquiritin inhibits the reaction [the compound results in increased expression of TLR4 protein] (PMID 31589899)
- angiotensin I (1-7) inhibits the reaction [the compound results in increased expression of TNF mRNA] (PMID 20581171)
- Curcumin analog inhibits the reaction [the compound results in increased expression of TNF protein] (PMID 31407471)
- Sevoflurane inhibits the reaction [the compound results in increased expression of TRAF6 protein] (PMID 39127353)
- liquiritigenin inhibits the reaction [the compound results in decreased expression of TXN2 mRNA] (PMID 29908794)
- liquiritigenin inhibits the reaction [the compound results in decreased expression of TXN2 protein] (PMID 29908794)
- liquiritin inhibits the reaction [the compound results in decreased expression of TXN2 mRNA] (PMID 29908794)
- liquiritin inhibits the reaction [the compound results in decreased expression of TXN2 protein] (PMID 29908794)
- liquiritigenin inhibits the reaction [the compound results in decreased expression of TXNRD2 mRNA] (PMID 29908794)
- liquiritigenin inhibits the reaction [the compound results in decreased expression of TXNRD2 protein] (PMID 29908794)
- liquiritin inhibits the reaction [the compound results in decreased expression of TXNRD2 mRNA] (PMID 29908794)

Compound: Monocrotaline (MeSH D016686)
